EC 2.7.1.39: homoserine kinase

Class: Transferases (EC 2.-.-.-) > Transferring phosphorus-containing groups (EC 2.7.-.-) > Phosphotransferases with an alcohol group as acceptor (EC 2.7.1.-)
Reaction catalysed:
- L-homoserine + ATP = O-phospho-L-homoserine + ADP + H(+)
Rhea reactions: L-homoserine + ATP = O-phospho-L-homoserine + ADP + H(+) (RHEA:13985)
Pathways recorded on its proteins:
- Amino-acid biosynthesis; L-threonine biosynthesis; L-threonine from L-aspartate (440)

Swiss-Prot proteins (440 in 440 organisms):
- Acidiphilium cryptum (strain JF-5): thrB (A5FZ25)
- Aeropyrum pernix (strain ATCC 700893 / DSM 11879 / JCM 9820 / NBRC 100138 / K1): thrB (Q9YA72)
- Afipia carboxidovorans (strain ATCC 49405 / DSM 1227 / KCTC 32145 / OM5) (Oligotropha carboxidovorans): thrB (B6JJ40)
- Agrobacterium fabrum (strain C58 / ATCC 33970) (Agrobacterium tumefaciens (strain C58)): thrB (Q8UHA8)
- Aliarcobacter butzleri (strain RM4018) (Arcobacter butzleri): thrB (A8EWD5)
- Aliivibrio fischeri (strain ATCC 700601 / ES114) (Vibrio fischeri): thrB (Q5E2Y4)
- Aliivibrio fischeri (strain MJ11) (Vibrio fischeri): thrB (B5FAK1)
- Aliivibrio salmonicida (strain LFI1238) (Vibrio salmonicida (strain LFI1238)): thrB (B6EKY7)
- Alkaliphilus metalliredigens (strain QYMF): thrB (A6TKS7)
- Alkaliphilus oremlandii (strain OhILAs) (Clostridium oremlandii (strain OhILAs)): thrB (A8MI61)
- Aquifex aeolicus (strain VF5): thrB (O67332)
- Arabidopsis thaliana (Mouse-ear cress): HSK (Q8L7R2)
- Azorhizobium caulinodans (strain ATCC 43989 / DSM 5975 / JCM 20966 / LMG 6465 / NBRC 14845 / NCIMB 13405 / ORS 571): thrB (A8HX69)
- Bacillus anthracis: thrB (Q81RS0)
- Bacillus anthracis (strain A0248): thrB (C3P7F5)
- Bacillus anthracis (strain CDC 684 / NRRL 3495): thrB (C3L5M2)
- Bacillus cereus (strain 03BB102): thrB (C1ER94)
- Bacillus cereus (strain AH187): thrB (B7HNB7)
- Bacillus cereus (strain AH820): thrB (B7JKG2)
- Bacillus cereus (strain ATCC 10987 / NRS 248): thrB (Q739T5)
- Bacillus cereus (strain ATCC 14579 / DSM 31 / CCUG 7414 / JCM 2152 / NBRC 15305 / NCIMB 9373 / NCTC 2599 / NRRL B-3711): thrB (Q81EK4)
- Bacillus cereus (strain B4264): thrB (B7HJ93)
- Bacillus cereus (strain G9842): thrB (B7IT85)
- Bacillus cereus (strain Q1): thrB (B9IXW1)
- Bacillus cereus (strain ZK / E33L): thrB (Q63CI8)
- Bacillus cytotoxicus (strain DSM 22905 / CIP 110041 / 391-98 / NVH 391-98): thrB (A7GNV5)
- Bacillus licheniformis (strain ATCC 14580 / DSM 13 / JCM 2505 / CCUG 7422 / NBRC 12200 / NCIMB 9375 / NCTC 10341 / NRRL NRS-1264 / Gibson 46): thrB (Q65FC4)
- Bacillus mycoides (strain KBAB4) (Bacillus weihenstephanensis): thrB (A9VQT3)
- Bacillus pumilus (strain SAFR-032): thrB (A8FH24)
- Bacillus subtilis (strain 168): thrB (P04948)
- Bacillus thuringiensis (strain Al Hakam): thrB (A0RCX4)
- Bacillus thuringiensis subsp. konkukian (strain 97-27): thrB (Q6HJZ3)
- Bacillus velezensis (strain DSM 23117 / BGSC 10A6 / LMG 26770 / FZB42) (Bacillus amyloliquefaciens subsp. plantarum): thrB (A7Z8E0)
- Bartonella henselae (strain ATCC 49882 / DSM 28221 / CCUG 30454 / Houston 1) (Rochalimaea henselae): thrB (Q6G4C4)
- Bartonella tribocorum (strain DSM 28219 / CCUG 45778 / CIP 105476 / IBS 506): thrB (A9IQR2)
- Beijerinckia indica subsp. indica (strain ATCC 9039 / DSM 1715 / NCIMB 8712): thrB (B2IHG2)
- Blochmanniella floridana: thrB (Q7VQL6)
- Blochmanniella pennsylvanica (strain BPEN): thrB (Q493S9)
- Bradyrhizobium diazoefficiens (strain JCM 10833 / BCRC 13528 / IAM 13628 / NBRC 14792 / USDA 110): thrB (Q89UU4)
- Bradyrhizobium sp. (strain BTAi1 / ATCC BAA-1182): thrB (A5EAL1)
- Bradyrhizobium sp. (strain ORS 278): thrB (A4Z217)
- Brucella abortus (strain 2308): thrB (Q2YMI4)
- Brucella abortus (strain S19): thrB (B2S9X0)
- Brucella abortus biovar 1 (strain 9-941): thrB (Q57EP5)
- Brucella anthropi (strain ATCC 49188 / DSM 6882 / CCUG 24695 / JCM 21032 / LMG 3331 / NBRC 15819 / NCTC 12168 / Alc 37) (Ochrobactrum anthropi): thrB (A6WWG7)
- Brucella canis (strain ATCC 23365 / NCTC 10854 / RM-666): thrB (A9M8Z9)
- Brucella melitensis biotype 1 (strain ATCC 23456 / CCUG 17765 / NCTC 10094 / 16M): thrB (Q8YFR2)
- Brucella melitensis biotype 2 (strain ATCC 23457): thrB (C0RHI3)
- Brucella ovis (strain ATCC 25840 / 63/290 / NCTC 10512): thrB (A5VP46)
- Brucella suis (strain ATCC 23445 / NCTC 10510): thrB (B0CKG1)
- Brucella suis biovar 1 (strain 1330): thrB (Q8G256)
- Buchnera aphidicola subsp. Acyrthosiphon pisum (strain 5A): thrB (B8D8Z2)
- Buchnera aphidicola subsp. Acyrthosiphon pisum (strain APS) (Acyrthosiphon pisum symbiotic bacterium): thrB (O66132)
- Buchnera aphidicola subsp. Acyrthosiphon pisum (strain Tuc7): thrB (B8D797)
- Buchnera aphidicola subsp. Baizongia pistaciae (strain Bp): thrB (P59568)
- Buchnera aphidicola subsp. Cinara cedri (strain Cc): thrB (Q057U7)
- Buchnera aphidicola subsp. Schizaphis graminum (strain Sg): thrB (Q8K9V0)
- Burkholderia ambifaria (strain ATCC BAA-244 / DSM 16087 / CCUG 44356 / LMG 19182 / AMMD) (Burkholderia cepacia (strain AMMD)): thrB (Q0BAN2)
- Burkholderia ambifaria (strain MC40-6): thrB (B1Z151)
- Burkholderia cenocepacia (strain ATCC BAA-245 / DSM 16553 / LMG 16656 / NCTC 13227 / J2315 / CF5610) (Burkholderia cepacia (strain J2315)): thrB (B4EN17)
- Burkholderia cenocepacia (strain HI2424): thrB (A0AYX8)
- Burkholderia lata (strain ATCC 17760 / DSM 23089 / LMG 22485 / NCIMB 9086 / R18194 / 383): thrB (Q393M6)
- Burkholderia mallei (strain ATCC 23344): thrB (Q62DV9)
- Burkholderia mallei (strain NCTC 10229): thrB (A2S0L3)
- Burkholderia mallei (strain NCTC 10247): thrB (A3MBA7)
- Burkholderia mallei (strain SAVP1): thrB (A1UYM9)
- Burkholderia multivorans (strain ATCC 17616 / 249): thrB (A9ANP0)
- Burkholderia orbicola (strain AU 1054): thrB (Q1BLX6)
- Burkholderia orbicola (strain MC0-3): thrB (B1K3U1)
- Burkholderia pseudomallei (strain 1106a): thrB (A3P7Z0)
- Burkholderia pseudomallei (strain 1710b): thrB (Q3JK86)
- Burkholderia pseudomallei (strain 668): thrB (A3NMH8)
- Burkholderia pseudomallei (strain K96243): thrB (Q63JD9)
- Burkholderia thailandensis (strain ATCC 700388 / DSM 13276 / CCUG 48851 / CIP 106301 / E264): thrB (Q2T7P9)
- Burkholderia vietnamiensis (strain G4 / LMG 22486) (Burkholderia cepacia (strain R1808)): thrB (A4JLS0)
- Caldanaerobacter subterraneus subsp. tengcongensis (strain DSM 15242 / JCM 11007 / NBRC 100824 / MB4) (Thermoanaerobacter tengcongensis): thrB (Q8R711)
- Caldicellulosiruptor bescii (strain ATCC BAA-1888 / DSM 6725 / KCTC 15123 / Z-1320) (Anaerocellum thermophilum): thrB (B9ML57)
- Caldicellulosiruptor saccharolyticus (strain ATCC 43494 / DSM 8903 / Tp8T 6331): thrB (A4XI71)
- Campylobacter concisus (strain 13826): thrB (A7ZC67)
- Campylobacter fetus subsp. fetus (strain 82-40): thrB (A0RQZ6)
- Campylobacter hominis (strain ATCC BAA-381 / DSM 21671 / CCUG 45161 / LMG 19568 / NCTC 13146 / CH001A): thrB (A7I3V2)
- Campylobacter jejuni (strain RM1221): thrB (Q5HX32)
- Campylobacter jejuni subsp. doylei (strain ATCC BAA-1458 / RM4099 / 269.97): thrB (A7H1L3)
- Campylobacter jejuni subsp. jejuni serotype O:2 (strain ATCC 700819 / NCTC 11168): thrB (Q9PIZ3)
- Campylobacter jejuni subsp. jejuni serotype O:23/36 (strain 81-176): thrB (A1VXL7)
- Campylobacter jejuni subsp. jejuni serotype O:6 (strain 81116 / NCTC 11828): thrB (A8FJT9)
- Campylobacter lari (strain RM2100 / D67 / ATCC BAA-1060): thrB (B9KEU8)
- Candida albicans (strain SC5314 / ATCC MYA-2876) (Yeast): THR1 (Q92209)
- Carboxydothermus hydrogenoformans (strain ATCC BAA-161 / DSM 6008 / Z-2901): thrB (Q3AAV5)
- Caulobacter sp. (strain K31): thrB (B0T024)
- Caulobacter vibrioides (strain ATCC 19089 / CIP 103742 / CB 15) (Caulobacter crescentus): thrB (Q9A342)
- Caulobacter vibrioides (strain NA1000 / CB15N) (Caulobacter crescentus): thrB (B8H4W6)
- Chelativorans sp. (strain BNC1): thrB (Q11KC6)
- Chlorobaculum tepidum (strain ATCC 49652 / DSM 12025 / NBRC 103806 / TLS) (Chlorobium tepidum): thrB (Q8KAW7)
- Chlorobium phaeobacteroides (strain BS1): thrB (B3EL38)
- Chlorobium phaeobacteroides (strain DSM 266 / SMG 266 / 2430): thrB (A1BJF6)
- Chlorobium phaeovibrioides (strain DSM 265 / 1930) (Prosthecochloris vibrioformis (strain DSM 265)): thrB (A4SGN0)
- Chloroherpeton thalassium (strain ATCC 35110 / GB-78): thrB (B3QWX6)
- Citrobacter koseri (strain ATCC BAA-895 / CDC 4225-83 / SGSC4696): thrB (A8ALV4)
- Clavibacter michiganensis subsp. michiganensis (strain NCPPB 382): thrB (A5CQ46)
- Clostridium acetobutylicum (strain ATCC 824 / DSM 792 / JCM 1419 / IAM 19013 / LMG 5710 / NBRC 13948 / NRRL B-527 / VKM B-1787 / 2291 / W): thrB (Q97JN8)
- Clostridium beijerinckii (strain ATCC 51743 / NCIMB 8052) (Clostridium acetobutylicum): thrB (A6LSZ4)
- Clostridium botulinum (strain 657 / Type Ba4): thrB (C3KW44)
- Clostridium botulinum (strain ATCC 19397 / Type A): thrB (A7FUE5)
- Clostridium botulinum (strain Alaska E43 / Type E3): thrB (B2UX33)
- Clostridium botulinum (strain Eklund 17B / Type B): thrB (B2TPC7)
- Clostridium botulinum (strain Hall / ATCC 3502 / NCTC 13319 / Type A): thrB (A5I2A9)
- Clostridium botulinum (strain Kyoto / Type A2): thrB (C1FNA5)
- Clostridium botulinum (strain Langeland / NCTC 10281 / Type F): thrB (A7GDW6)
- Clostridium botulinum (strain Loch Maree / Type A3): thrB (B1KS25)
- Clostridium botulinum (strain Okra / Type B1): thrB (B1ILR0)
- Clostridium kluyveri (strain ATCC 8527 / DSM 555 / NBRC 12016 / NCIMB 10680 / K1): thrB (A5N6I0)
- Clostridium novyi (strain NT): thrB (A0Q3H1)
- Clostridium tetani (strain Massachusetts / E88): thrB (Q891L4)
- Corynebacterium aurimucosum (strain ATCC 700975 / DSM 44827 / CIP 107346 / CN-1) (Corynebacterium nigricans): thrB (C3PFP1)
- Corynebacterium diphtheriae (strain ATCC 700971 / NCTC 13129 / Biotype gravis): thrB (Q6NHU3)
- Corynebacterium efficiens (strain DSM 44549 / YS-314 / AJ 12310 / JCM 11189 / NBRC 100395): thrB (Q8FQ44)
- Corynebacterium glutamicum (strain ATCC 13032 / DSM 20300 / JCM 1318 / BCRC 11384 / CCUG 27702 / LMG 3730 / NBRC 12168 / NCIMB 10025 / NRRL B-2784 / 534): thrB (P07128)
- Corynebacterium glutamicum (strain R): thrB (A4QDE5)
- Corynebacterium jeikeium (strain K411): thrB (Q4JUI5)
- Corynebacterium kroppenstedtii (strain DSM 44385 / JCM 11950 / CIP 105744 / CCUG 35717): thrB (C4LJM9)
- Corynebacterium urealyticum (strain ATCC 43042 / DSM 7109): thrB (B1VFW6)
- Crocosphaera subtropica (strain ATCC 51142 / BH68) (Cyanothece sp. (strain ATCC 51142)): thrB (B1WP79)
- Cronobacter sakazakii (strain ATCC BAA-894) (Enterobacter sakazakii): thrB (A7MIJ7)
- Cryptococcus neoformans (strain H99 / ATCC 208821 / CBS 10515 / FGSC 9487) (Cryptococcus neoformans var. grubii serotype A): THR1 (J9VU26)
- Cupriavidus metallidurans (strain ATCC 43123 / DSM 2839 / NBRC 102507 / CH34) (Ralstonia metallidurans): thrB (Q1LK22)
- Cupriavidus necator (strain ATCC 17699 / DSM 428 / KCTC 22496 / NCIMB 10442 / H16 / Stanier 337) (Ralstonia eutropha): thrB (Q0K848)
- Cupriavidus pinatubonensis (strain JMP 134 / LMG 1197) (Cupriavidus necator (strain JMP 134)): thrB (Q474D4)
- Cupriavidus taiwanensis (strain DSM 17343 / BCRC 17206 / CCUG 44338 / CIP 107171 / LMG 19424 / R1) (Ralstonia taiwanensis (strain LMG 19424)): thrB (B3R5F6)
- Cutibacterium acnes (strain DSM 16379 / KPA171202) (Propionibacterium acnes): thrB (Q6A8B2)
- Deinococcus radiodurans (strain ATCC 13939 / DSM 20539 / JCM 16871 / CCUG 27074 / LMG 4051 / NBRC 15346 / NCIMB 9279 / VKM B-1422 / R1): thrB (Q9RRU5)
- Desulfitobacterium hafniense (strain DSM 10664 / DCB-2): thrB (B8FU92)
- Desulfitobacterium hafniense (strain Y51): thrB (Q24XU1)
- Edwardsiella ictaluri (strain 93-146): thrB (C5B7K5)
- Enterococcus faecalis (strain ATCC 700802 / V583): thrB (Q831T0)
- Erwinia tasmaniensis (strain DSM 17950 / CFBP 7177 / CIP 109463 / NCPPB 4357 / Et1/99): thrB (B2VH20)
- Escherichia coli (strain 55989 / EAEC): thrB (B7L4C8)
- Escherichia coli (strain ATCC 8739 / DSM 1576 / NBRC 3972 / NCIMB 8545 / WDCM 00012 / Crooks): thrB (B1IRH0)
- Escherichia coli (strain K12 / DH10B): thrB (B1XBC8)
- Escherichia coli (strain K12 / MC4100 / BW2952): thrB (C4ZPT0)
- Escherichia coli (strain K12): thrB (P00547)
- Escherichia coli (strain SE11): thrB (B6HZ00)
- Escherichia coli (strain SMS-3-5 / SECEC): thrB (B1LFT4)
- Escherichia coli (strain UTI89 / UPEC): thrB (Q1RGK1)
- Escherichia coli O127:H6 (strain E2348/69 / EPEC): thrB (B7UI48)
- Escherichia coli O139:H28 (strain E24377A / ETEC): thrB (A7ZH92)
- Escherichia coli O157:H7: thrB (Q8XA82)
- Escherichia coli O157:H7 (strain EC4115 / EHEC): thrB (B5YY97)
- Escherichia coli O17:K52:H18 (strain UMN026 / ExPEC): thrB (B7N7M8)
- Escherichia coli O1:K1 / APEC: thrB (A1A756)
- Escherichia coli O45:K1 (strain S88 / ExPEC): thrB (B7M9R6)
- Escherichia coli O6:H1 (strain CFT073 / ATCC 700928 / UPEC): thrB (Q8FLD8)
- Escherichia coli O6:K15:H31 (strain 536 / UPEC): thrB (Q0TLY6)
- Escherichia coli O7:K1 (strain IAI39 / ExPEC): thrB (B7NHA6)
- Escherichia coli O8 (strain IAI1): thrB (B7M0A0)
- Escherichia coli O81 (strain ED1a): thrB (B7N2U2)
- Escherichia coli O9:H4 (strain HS): thrB (A7ZVW2)
- Escherichia fergusonii (strain ATCC 35469 / DSM 13698 / CCUG 18766 / IAM 14443 / JCM 21226 / LMG 7866 / NBRC 102419 / NCTC 12128 / CDC 0568-73): thrB (B7LWR1)
- Gillisella ampelina (strain ATCC BAA-846 / DSM 112012 / S4) (Agrobacterium vitis): thrB (B9JT39)
- Gloeobacter violaceus (strain ATCC 29082 / PCC 7421): thrB (Q7NLJ6)
- Gluconacetobacter diazotrophicus (strain ATCC 49037 / DSM 5601 / CCUG 37298 / CIP 103539 / LMG 7603 / PAl5): thrB (A9HS91)
- Gluconobacter oxydans (strain 621H) (Gluconobacter suboxydans): thrB (Q5FUH8)
- Granulibacter bethesdensis (strain ATCC BAA-1260 / CGDNIH1): thrB (Q0BQX8)
- Haemophilus influenzae (strain 86-028NP): thrB (Q4QP96)
- Haemophilus influenzae (strain ATCC 51907 / DSM 11121 / KW20 / Rd): thrB (P44504)
- Haemophilus influenzae (strain PittEE): thrB (A5UB54)
- Haemophilus influenzae (strain PittGG): thrB (A5UFQ1)
- Halalkalibacterium halodurans (strain ATCC BAA-125 / DSM 18197 / FERM 7344 / JCM 9153 / C-125) (Bacillus halodurans): thrB (Q9K7E4)
- Haloarcula marismortui (strain ATCC 43049 / DSM 3752 / JCM 8966 / VKM B-1809) (Halobacterium marismortui): thrB (Q5UXG4)
- Halobacterium salinarum (strain ATCC 29341 / DSM 671 / R1): thrB (B0R6D7)
- Halobacterium salinarum (strain ATCC 700922 / JCM 11081 / NRC-1) (Halobacterium halobium): thrB (Q9HP55)
- Haloquadratum walsbyi (strain DSM 16790 / HBSQ001): thrB (Q18F42)
- Halorubrum lacusprofundi (strain ATCC 49239 / DSM 5036 / JCM 8891 / ACAM 34): thrB (B9LS04)
- Halothermothrix orenii (strain H 168 / OCM 544 / DSM 9562): thrB (B8CW89)
- Hamiltonella defensa subsp. Acyrthosiphon pisum (strain 5AT): thrB (C4K7E6)
- Helicobacter hepaticus (strain ATCC 51449 / 3B1): thrB (Q7VHF4)
- Helicobacter pylori (strain ATCC 700392 / 26695) (Campylobacter pylori): thrB (O25690)
- Helicobacter pylori (strain J99 / ATCC 700824) (Campylobacter pylori J99): thrB (Q9ZM48)
- Herminiimonas arsenicoxydans: thrB (A4G1V8)
- Histophilus somni (strain 129Pt) (Haemophilus somnus): thrB (Q0I3T3)
- Histophilus somni (strain 2336) (Haemophilus somnus): thrB (B0UWP6)
- Hyphomonas neptunium (strain ATCC 15444): thrB (Q0C3L9)
- Janthinobacterium sp. (strain Marseille) (Minibacterium massiliensis): thrB (A6SUR4)
- Klebsiella pneumoniae subsp. pneumoniae (strain ATCC 700721 / MGH 78578): thrB (A6T4E3)
- Klebsiella variicola (strain 342) (Klebsiella pneumoniae): thrB (B5Y254)
- Lactiplantibacillus plantarum (strain ATCC BAA-793 / NCIMB 8826 / WCFS1) (Lactobacillus plantarum): thrB (Q88Z08)
- Lactobacillus acidophilus (strain ATCC 700396 / NCK56 / N2 / NCFM): thrB (Q5FJS7)
- Lactobacillus gasseri (strain ATCC 33323 / DSM 20243 / BCRC 14619 / CIP 102991 / JCM 1131 / KCTC 3163 / NCIMB 11718 / NCTC 13722 / AM63): thrB (Q043C5)
- Lactococcus lactis subsp. cremoris (Streptococcus cremoris): thrB (P52991)
- Lactococcus lactis subsp. cremoris (strain MG1363): thrB (A2RKV6)
- Lactococcus lactis subsp. cremoris (strain SK11): thrB (Q02Z13)
- Lactococcus lactis subsp. lactis (strain IL1403) (Streptococcus lactis): thrB (Q9CGD7)
- Leifsonia xyli subsp. xyli (strain CTCB07): thrB (Q6AG73)
- Leuconostoc citreum (strain KM20): thrB (B1MYF2)
- Leuconostoc mesenteroides subsp. mesenteroides (strain ATCC 8293 / DSM 20343 / BCRC 11652 / CCM 1803 / JCM 6124 / NCDO 523 / NBRC 100496 / NCIMB 8023 / NCTC 12954 / NRRL B-1118 / 37Y): thrB (Q03Y28)
- Limosilactobacillus fermentum (strain NBRC 3956 / LMG 18251) (Lactobacillus fermentum): thrB (B2GCV0)
- Listeria innocua serovar 6a (strain ATCC BAA-680 / CLIP 11262): thrB (Q927U8)
- Listeria monocytogenes serotype 4a (strain HCC23): thrB (B8DBG4)
- Listeria monocytogenes serotype 4b (strain CLIP80459): thrB (C1KYW2)
- Listeria monocytogenes serotype 4b (strain F2365): thrB (Q71WN3)
- Listeria monocytogenes serovar 1/2a (strain ATCC BAA-679 / EGD-e): thrB (Q8Y4A6)
- Listeria welshimeri serovar 6b (strain ATCC 35897 / DSM 20650 / CCUG 15529 / CIP 8149 / NCTC 11857 / SLCC 5334 / V8): thrB (A0ALN0)
- Lysinibacillus sphaericus (strain C3-41): thrB (B1HYT4)
- Mannheimia succiniciproducens (strain KCTC 0769BP / MBEL55E): thrB (Q65RV1)
- Mesorhizobium japonicum (strain LMG 29417 / CECT 9101 / MAFF 303099) (Mesorhizobium loti (strain MAFF 303099)): thrB (Q985W2)
- Methanocaldococcus jannaschii (strain ATCC 43067 / DSM 2661 / JAL-1 / JCM 10045 / NBRC 100440) (Methanococcus jannaschii): thrB (Q58504)
- Methanocella arvoryzae (strain DSM 22066 / NBRC 105507 / MRE50): thrB (Q0W2X4)
- Methanococcus aeolicus (strain ATCC BAA-1280 / DSM 17508 / OCM 812 / Nankai-3): thrB (A6UV93)
- Methanococcus maripaludis (strain C5 / ATCC BAA-1333): thrB (A4FZP2)
- Methanococcus maripaludis (strain C6 / ATCC BAA-1332): thrB (A9A802)
- Methanococcus maripaludis (strain C7 / ATCC BAA-1331): thrB (A6VIT5)
- Methanococcus maripaludis (strain DSM 14266 / JCM 13030 / NBRC 101832 / S2 / LL): thrB (Q6M0H5)
- Methanococcus vannielii (strain ATCC 35089 / DSM 1224 / JCM 13029 / OCM 148 / SB): thrB (A6URT1)
- Methanopyrus kandleri (strain AV19 / DSM 6324 / JCM 9639 / NBRC 100938): thrB (Q8TYG6)
- Methylobacillus flagellatus (strain ATCC 51484 / DSM 6875 / VKM B-1610 / KT): thrB (Q9RAM6)
- Methylobacillus glycogenes: thrB (O32378)
- Methylobacterium nodulans (strain LMG 21967 / CNCM I-2342 / ORS 2060): thrB (B8ILM3)
- Methylobacterium radiotolerans (strain ATCC 27329 / DSM 1819 / JCM 2831 / NBRC 15690 / NCIMB 10815 / 0-1): thrB (B1M3E0)
- Methylobacterium sp. (strain 4-46): thrB (B0UKH0)
- Methylocella silvestris (strain DSM 15510 / CIP 108128 / LMG 27833 / NCIMB 13906 / BL2): thrB (B8EPM3)
- Methylorubrum populi (strain ATCC BAA-705 / NCIMB 13946 / BJ001) (Methylobacterium populi): thrB (B1ZC86)
- Microchaete diplosiphon (Fremyella diplosiphon): thrB (P04947)
- Moorella thermoacetica (strain ATCC 39073 / JCM 9320): thrB (Q2RIX1)
- Mycobacterium bovis (strain ATCC BAA-935 / AF2122/97): thrB (P65225)
- Mycobacterium leprae (strain Br4923): thrB (B8ZR28)
- Mycobacterium leprae (strain TN): thrB (P45836)
- Mycobacterium sp. (strain JLS): thrB (A3Q3C9)
- Mycobacterium sp. (strain KMS): thrB (A1UK02)
- Mycobacterium sp. (strain MCS): thrB (Q1B535)
- Mycobacterium tuberculosis (strain ATCC 25618 / H37Rv): thrB (P9WKE7)
- Mycobacterium tuberculosis (strain CDC 1551 / Oshkosh): thrB (P9WKE6)
- Mycobacterium ulcerans (strain Agy99): thrB (A0PUL4)
- Mycobacteroides abscessus (strain ATCC 19977 / DSM 44196 / CCUG 20993 / CIP 104536 / JCM 13569 / NCTC 13031 / TMC 1543 / L948) (Mycobacterium abscessus): thrB (B1MLU6)
- Mycolicibacterium paratuberculosis (strain ATCC BAA-968 / K-10) (Mycobacterium paratuberculosis): thrB (Q73X44)
- Mycolicibacterium smegmatis (strain ATCC 700084 / mc(2)155) (Mycobacterium smegmatis): thrB (A0R219)
- Mycolicibacterium vanbaalenii (strain DSM 7251 / JCM 13017 / BCRC 16820 / KCTC 9966 / NRRL B-24157 / PYR-1) (Mycobacterium vanbaalenii): thrB (A1TD73)
- Natranaerobius thermophilus (strain ATCC BAA-1301 / DSM 18059 / JW/NM-WN-LF): thrB (B2A8C9)
- Natronomonas pharaonis (strain ATCC 35678 / DSM 2160 / CIP 103997 / JCM 8858 / NBRC 14720 / NCIMB 2260 / Gabara) (Halobacterium pharaonis): thrB (Q3INF0)
- Nautilia profundicola (strain ATCC BAA-1463 / DSM 18972 / AmH): thrB (B9L6E6)
- Neisseria meningitidis serogroup A / serotype 4A (strain DSM 15465 / Z2491): thrB (Q9JWE5)
- Neisseria meningitidis serogroup B (strain ATCC BAA-335 / MC58): thrB (Q4W557)
- Nitratiruptor sp. (strain SB155-2): thrB (A6Q225)
- Nitrobacter hamburgensis (strain DSM 10229 / NCIMB 13809 / X14): thrB (Q1QH29)
- Nitrobacter winogradskyi (strain ATCC 25391 / DSM 10237 / CIP 104748 / NCIMB 11846 / Nb-255): thrB (Q3SP50)
- Nitrosomonas europaea (strain ATCC 19718 / CIP 103999 / KCTC 2705 / NBRC 14298): thrB (Q82UL3)
- Nitrosomonas eutropha (strain DSM 101675 / C91 / Nm57): thrB (Q0AHY7)
- Nitrosospira multiformis (strain ATCC 25196 / NCIMB 11849 / C 71): thrB (Q2YBJ8)
- Nocardia farcinica (strain IFM 10152): thrB (Q5Z0Z5)
- Nostoc punctiforme (strain ATCC 29133 / PCC 73102): thrB (B2J7E8)
- Nostoc sp. (strain PCC 7120 / SAG 25.82 / UTEX 2576): thrB (Q8YZV9)
- Oceanobacillus iheyensis (strain DSM 14371 / CIP 107618 / JCM 11309 / KCTC 3954 / HTE831): thrB (Q8ET01)
- Paraburkholderia phymatum (strain DSM 17167 / CIP 108236 / LMG 21445 / STM815) (Burkholderia phymatum): thrB (B2JQI5)
- Paraburkholderia phytofirmans (strain DSM 17436 / LMG 22146 / PsJN) (Burkholderia phytofirmans): thrB (B2T9I7)
- Paraburkholderia xenovorans (strain LB400): thrB (Q13RY4)
- Paramagnetospirillum magneticum (strain ATCC 700264 / AMB-1) (Magnetospirillum magneticum): thrB (Q2W9A8)
- Parasynechococcus marenigrum (strain WH8102): thrB (Q7U659)
- Parvibaculum lavamentivorans (strain DS-1 / DSM 13023 / NCIMB 13966): thrB (A7HQX5)
- Pasteurella multocida (strain Pm70): thrB (Q9CPD3)
- Pectobacterium atrosepticum (strain SCRI 1043 / ATCC BAA-672) (Erwinia carotovora subsp. atroseptica): thrB (Q6D0A9)
- Pectobacterium carotovorum subsp. carotovorum (strain PC1): thrB (C6DF18)
- Persephonella marina (strain DSM 14350 / EX-H1): thrB (C0QQC5)
- Petrotoga mobilis (strain DSM 10674 / SJ95): thrB (A9BGN7)
- Phenylobacterium zucineum (strain HLK1): thrB (B4R8T4)
- Photobacterium profundum (strain SS9): thrB (Q6LUP9)
- Photorhabdus laumondii subsp. laumondii (strain DSM 15139 / CIP 105565 / TT01) (Photorhabdus luminescens subsp. laumondii): thrB (Q7N8Z5)
- Picosynechococcus sp. (strain ATCC 27264 / PCC 7002 / PR-6) (Agmenellum quadruplicatum): thrB (B1XLE7)
- Picrophilus torridus (strain ATCC 700027 / DSM 9790 / JCM 10055 / NBRC 100828 / KAW 2/3): thrB (Q6L1U1)
- Polaromonas naphthalenivorans (strain CJ2): thrB (A1VMB2)
- Prochlorococcus marinus (strain MIT 9215): thrB (A8G3W1)
- Prochlorococcus marinus (strain MIT 9301): thrB (A3PBW9)
- Prochlorococcus marinus (strain MIT 9303): thrB (A2CAU0)
- Prochlorococcus marinus (strain MIT 9312): thrB (Q31BT9)
- Prochlorococcus marinus (strain MIT 9313): thrB (Q7V8D0)
- Prochlorococcus marinus (strain MIT 9515): thrB (A2BVQ8)
- Prochlorococcus marinus (strain NATL1A): thrB (A2C153)
- Prochlorococcus marinus (strain NATL2A): thrB (Q46LV5)
- Prochlorococcus marinus (strain SARG / CCMP1375 / SS120): thrB (Q7VBM6)
- Prochlorococcus marinus subsp. pastoris (strain CCMP1986 / NIES-2087 / MED4): thrB (Q7V289)
- Pseudomonas aeruginosa (strain ATCC 15692 / DSM 22644 / CIP 104116 / JCM 14847 / LMG 12228 / 1C / PRS 101 / PAO1): thrB (P29364)
- Pseudomonas aeruginosa (strain LESB58): thrB (B7V732)
- Pseudomonas aeruginosa (strain UCBPP-PA14): thrB (Q02DL4)
- Pyrobaculum aerophilum (strain ATCC 51768 / DSM 7523 / JCM 9630 / CIP 104966 / NBRC 100827 / IM2): thrB (Q8ZZX3)
- Pyrobaculum calidifontis (strain DSM 21063 / JCM 11548 / VA1): thrB (A3MT44)
- Pyrobaculum islandicum (strain DSM 4184 / JCM 9189 / GEO3): thrB (A1RQK6)
- Pyrobaculum neutrophilum (strain DSM 2338 / JCM 9278 / NBRC 100436 / V24Sta) (Thermoproteus neutrophilus): thrB (B1YDP4)
- Pyrococcus abyssi (strain GE5 / Orsay): thrB (Q9UZV7)
- Pyrococcus furiosus (strain ATCC 43587 / DSM 3638 / JCM 8422 / Vc1): thrB (Q8U1Z9)
- Pyrococcus horikoshii (strain ATCC 700860 / DSM 12428 / JCM 9974 / NBRC 100139 / OT-3): thrB (O58814)
- Ralstonia nicotianae (strain ATCC BAA-1114 / GMI1000) (Ralstonia solanacearum): thrB (Q8XX83)
- Ralstonia pickettii (strain 12J): thrB (B2U942)
- Rhizobium etli (strain ATCC 51251 / DSM 11541 / JCM 21823 / NBRC 15573 / CFN 42): thrB (Q2KBL3)
- Rhizobium etli (strain CIAT 652): thrB (B3PSC0)
- Rhizobium johnstonii (strain DSM 114642 / LMG 32736 / 3841) (Rhizobium leguminosarum bv. viciae): thrB (Q1MKH7)
- Rhizobium leguminosarum bv. trifolii (strain WSM2304): thrB (B5ZSW0)
- Rhizobium meliloti (strain 1021) (Ensifer meliloti) (Sinorhizobium meliloti): thrB (Q92RG1)
- Rhizobium rhizogenes (strain K84 / ATCC BAA-868) (Agrobacterium radiobacter): thrB (B9JAQ3)
- Rhodococcus erythropolis (strain PR4 / NBRC 100887): thrB (C1A1Z3)
- Rhodococcus opacus (strain B4): thrB (C1AW13)
- Rhodopseudomonas palustris (strain ATCC BAA-98 / CGA009): thrB (Q6N1Y2)
- Rhodopseudomonas palustris (strain BisA53): thrB (Q07J29)
- Rhodopseudomonas palustris (strain BisB18): thrB (Q20Z33)
- Rhodopseudomonas palustris (strain BisB5): thrB (Q131J1)
- Rhodopseudomonas palustris (strain HaA2): thrB (Q2J0F9)
- Rhodopseudomonas palustris (strain TIE-1): thrB (B3Q6U2)
- Rhodospirillum rubrum (strain ATCC 11170 / ATH 1.1.1 / DSM 467 / LMG 4362 / NCIMB 8255 / S1): thrB (Q2RPU7)
- Saccharolobus islandicus (strain L.S.2.15 / Lassen #1) (Sulfolobus islandicus): thrB (C3MK52)
- Saccharolobus islandicus (strain M.14.25 / Kamchatka #1) (Sulfolobus islandicus): thrB (C3MU21)
- Saccharolobus islandicus (strain M.16.27) (Sulfolobus islandicus): thrB (C3N0N3)
- Saccharolobus islandicus (strain M.16.4 / Kamchatka #3) (Sulfolobus islandicus): thrB (C4KK76)
- Saccharolobus islandicus (strain Y.G.57.14 / Yellowstone #1) (Sulfolobus islandicus): thrB (C3N8M1)
- Saccharolobus islandicus (strain Y.N.15.51 / Yellowstone #2) (Sulfolobus islandicus): thrB (C3NM92)
- Saccharolobus solfataricus (strain ATCC 35092 / DSM 1617 / JCM 11322 / P2) (Sulfolobus solfataricus): thrB (Q97W70)
- Saccharomyces cerevisiae (strain ATCC 204508 / S288c) (Baker's yeast): THR1 (P17423)
- Salmonella agona (strain SL483): thrB (B5F6C2)
- Salmonella arizonae (strain ATCC BAA-731 / CDC346-86 / RSK2980): thrB (A9MR86)
- Salmonella choleraesuis (strain SC-B67): thrB (Q57TQ2)
- Salmonella dublin (strain CT_02021853): thrB (B5FH97)
- Salmonella enteritidis PT4 (strain P125109): thrB (B5R5H5)
- Salmonella gallinarum (strain 287/91 / NCTC 13346): thrB (B5REZ9)
- Salmonella heidelberg (strain SL476): thrB (B4TIA4)
- Salmonella newport (strain SL254): thrB (B4T6C6)
- Salmonella paratyphi A (strain AKU_12601): thrB (B5BLG9)
- Salmonella paratyphi A (strain ATCC 9150 / SARB42): thrB (Q5PDM3)
- Salmonella paratyphi B (strain ATCC BAA-1250 / SPB7): thrB (A9MXH1)
- Salmonella paratyphi C (strain RKS4594): thrB (C0Q4E3)
- Salmonella schwarzengrund (strain CVM19633): thrB (B4TVY5)
- Salmonella typhi: thrB (P65227)
- Salmonella typhimurium (strain LT2 / SGSC1412 / ATCC 700720): thrB (P65226)
- Schizosaccharomyces pombe (strain 972 / ATCC 24843) (Fission yeast): thr1 (O43056)
- Serratia marcescens: thrB (P27722)
- Serratia proteamaculans (strain 568): thrB (A8G9K0)
- Shigella boydii serotype 18 (strain CDC 3083-94 / BS512): thrB (B2U219)
- Shigella boydii serotype 4 (strain Sb227): thrB (Q326L9)
- Shigella dysenteriae serotype 1 (strain Sd197): thrB (Q32KB5)
- Shigella flexneri: thrB (Q83MH9)
- Shigella flexneri serotype 5b (strain 8401): thrB (Q0T8I5)
- Shigella sonnei (strain Ss046): thrB (Q3Z611)
- Shouchella clausii (strain KSM-K16) (Alkalihalobacillus clausii): thrB (Q5WDT6)
- Sinorhizobium fredii (strain NBRC 101917 / NGR234): thrB (C3MHK2)
- Sinorhizobium medicae (strain WSM419) (Ensifer medicae): thrB (A6U6V4)
- Sodalis glossinidius (strain morsitans): thrB (Q2NVZ5)
- Solibacter usitatus (strain Ellin6076): thrB (Q02AL5)
- Staphylococcus aureus (strain COL): thrB (Q5HG90)
- Staphylococcus aureus (strain JH1): thrB (A6U1F0)
- Staphylococcus aureus (strain JH9): thrB (A5ISL2)
- Staphylococcus aureus (strain MRSA252): thrB (Q6GH76)
- Staphylococcus aureus (strain MSSA476): thrB (Q6G9M8)
- Staphylococcus aureus (strain MW2): thrB (Q8NWV8)
- Staphylococcus aureus (strain Mu3 / ATCC 700698): thrB (A7X1Y2)
- Staphylococcus aureus (strain Mu50 / ATCC 700699): thrB (P65228)
- Staphylococcus aureus (strain N315): thrB (P65229)
- Staphylococcus aureus (strain NCTC 8325 / PS 47): thrB (Q2FYV2)
- Staphylococcus aureus (strain Newman): thrB (A6QGN2)
- Staphylococcus aureus (strain USA300 / TCH1516): thrB (A8Z213)
- Staphylococcus aureus (strain USA300): thrB (Q2FHA3)
- Staphylococcus aureus (strain bovine RF122 / ET3-1): thrB (Q2YXT6)
- Staphylococcus carnosus (strain TM300): thrB (B9DP91)
- Staphylococcus epidermidis (strain ATCC 12228 / FDA PCI 1200): thrB (Q8CSQ2)
- Staphylococcus epidermidis (strain ATCC 35984 / DSM 28319 / BCRC 17069 / CCUG 31568 / BM 3577 / RP62A): thrB (Q5HPL2)
- Staphylococcus haemolyticus (strain JCSC1435): thrB (Q4L639)
- Staphylococcus saprophyticus subsp. saprophyticus (strain ATCC 15305 / DSM 20229 / NCIMB 8711 / NCTC 7292 / S-41): thrB (Q49XB7)
- Streptococcus agalactiae serotype III (strain NEM316): thrB (Q8E546)
- Streptococcus agalactiae serotype Ia (strain ATCC 27591 / A909 / CDC SS700): thrB (Q3K0X8)
- Streptococcus agalactiae serotype V (strain ATCC BAA-611 / 2603 V/R): thrB (Q8DZI2)
- Streptococcus equi subsp. equi (strain 4047): thrB (C0MA57)
- Streptococcus equi subsp. zooepidemicus (strain H70): thrB (C0MEX3)
- Streptococcus gordonii (strain Challis / ATCC 35105 / BCRC 15272 / CH1 / DL1 / V288): thrB (A8AWE1)
- Streptococcus mutans serotype c (strain ATCC 700610 / UA159): thrB (Q8DUG4)
- Streptococcus pneumoniae (strain 70585): thrB (C1C7W1)
- Streptococcus pneumoniae (strain ATCC 700669 / Spain 23F-1): thrB (B8ZKK9)
- Streptococcus pneumoniae (strain ATCC BAA-255 / R6): thrB (P0A3L8)
- Streptococcus pneumoniae (strain CGSP14): thrB (B2IQH7)
- Streptococcus pneumoniae (strain Hungary19A-6): thrB (B1ICG1)
- Streptococcus pneumoniae (strain JJA): thrB (C1CEU9)
- Streptococcus pneumoniae (strain P1031): thrB (C1CL69)
- Streptococcus pneumoniae (strain Taiwan19F-14): thrB (C1CQZ4)
- Streptococcus pneumoniae serotype 19F (strain G54): thrB (B5E5F6)
- Streptococcus pneumoniae serotype 2 (strain D39 / NCTC 7466): thrB (Q04JY7)
- Streptococcus pneumoniae serotype 4 (strain ATCC BAA-334 / TIGR4): thrB (P0A3L7)
- Streptococcus sanguinis (strain SK36): thrB (A3CMQ4)
- Streptococcus suis (strain 05ZYH33): thrB (A4VUI0)
- Streptococcus suis (strain 98HAH33): thrB (A4W0S2)
- Streptococcus thermophilus (strain ATCC BAA-250 / LMG 18311): thrB (Q5M5K5)
- Streptococcus thermophilus (strain ATCC BAA-491 / LMD-9): thrB (Q03LY7)
- Streptococcus thermophilus (strain CNRZ 1066): thrB (Q5M117)
- Streptococcus uberis (strain ATCC BAA-854 / 0140J): thrB (B9DRZ0)
- Streptomyces avermitilis (strain ATCC 31267 / DSM 46492 / JCM 5070 / NBRC 14893 / NCIMB 12804 / NRRL 8165 / MA-4680): thrB (Q82J66)
- Streptomyces coelicolor (strain ATCC BAA-471 / A3(2) / M145): thrB (Q9ADB2)
- Sulfolobus acidocaldarius (strain ATCC 33909 / DSM 639 / JCM 8929 / NBRC 15157 / NCIMB 11770): thrB (Q4JA46)
- Sulfurimonas denitrificans (strain ATCC 33889 / DSM 1251) (Thiomicrospira denitrificans (strain ATCC 33889 / DSM 1251)): thrB (Q30SS8)
- Sulfurisphaera tokodaii (strain DSM 16993 / JCM 10545 / NBRC 100140 / 7) (Sulfolobus tokodaii): thrB (Q975A7)
- Sulfurovum sp. (strain NBC37-1): thrB (A6QBQ7)
- Symbiobacterium thermophilum (strain DSM 24528 / JCM 14929 / IAM 14863 / T): thrB (Q67LA5)
- Synechococcus elongatus (strain ATCC 33912 / PCC 7942 / FACHB-805) (Anacystis nidulans R2): thrB (Q31N99)
- Synechococcus sp. (strain ATCC 27144 / PCC 6301 / SAUG 1402/1) (Anacystis nidulans): thrB (Q5N5W2)
- Synechococcus sp. (strain CC9311): thrB (Q0I8Z9)
- Synechococcus sp. (strain CC9605): thrB (Q3AKU3)
- Synechococcus sp. (strain CC9902): thrB (Q3AYC9)
- Synechococcus sp. (strain RCC307): thrB (A5GSI7)
- Synechococcus sp. (strain WH7803): thrB (A5GJT4)
- Synechocystis sp. (strain ATCC 27184 / PCC 6803 / Kazusa): thrB (P73646)
- Syntrophomonas wolfei subsp. wolfei (strain DSM 2245B / Goettingen): thrB (Q0AXC8)
- Thermococcus gammatolerans (strain DSM 15229 / JCM 11827 / EJ3): thrB (C5A1P1)
- Thermococcus kodakarensis (strain ATCC BAA-918 / JCM 12380 / KOD1) (Pyrococcus kodakaraensis (strain KOD1)): thrB (Q5JH53)
- Thermoplasma acidophilum (strain ATCC 25905 / DSM 1728 / JCM 9062 / NBRC 15155 / AMRC-C165): thrB (Q9HKR6)
- Thermoplasma volcanium (strain ATCC 51530 / DSM 4299 / JCM 9571 / NBRC 15438 / GSS1): thrB (Q979X5)
- Thermosynechococcus vestitus (strain NIES-2133 / IAM M-273 / BP-1): thrB (Q8DI27)
- Thermotoga maritima (strain ATCC 43589 / DSM 3109 / JCM 10099 / NBRC 100826 / MSB8): thrB (Q9WZ15)
- Thermotoga petrophila (strain ATCC BAA-488 / DSM 13995 / JCM 10881 / RKU-1): thrB (A5IJN0)
- Thermus thermophilus (strain ATCC 27634 / DSM 579 / HB8): thrB (Q5SIH5)
- Thermus thermophilus (strain ATCC BAA-163 / DSM 7039 / HB27): thrB (Q72IV3)
- Trichodesmium erythraeum (strain IMS101): thrB (Q117D0)
- Trichormus variabilis (strain ATCC 29413 / PCC 7937) (Anabaena variabilis): thrB (Q3M9C9)
- Vibrio atlanticus (strain LGP32) (Vibrio splendidus (strain Mel32)): thrB (B7VJ36)
- Vibrio cholerae serotype O1 (strain ATCC 39315 / El Tor Inaba N16961): thrB (Q9KPK4)
- Vibrio cholerae serotype O1 (strain ATCC 39541 / Classical Ogawa 395 / O395): thrB (A5F5R9)
- Vibrio cholerae serotype O1 (strain M66-2): thrB (C3LQD5)
- Vibrio parahaemolyticus serotype O3:K6 (strain RIMD 2210633): thrB (Q87SC9)
- Vibrio vulnificus (strain CMCP6): thrB (Q8DEP3)
- Vibrio vulnificus (strain YJ016): thrB (Q7MNR4)
- Wolinella succinogenes (strain ATCC 29543 / DSM 1740 / CCUG 13145 / JCM 31913 / LMG 7466 / NCTC 11488 / FDC 602W) (Vibrio succinogenes): thrB (Q7M7X6)
- Xanthobacter versatilis: thrB (A7IHV6)
- Xanthomonas campestris pv. campestris (strain 8004): thrB (Q4UU32)
- Xanthomonas campestris pv. campestris (strain ATCC 33913 / DSM 3586 / NCPPB 528 / LMG 568 / P 25): thrB (Q8P9Q0)
- Xanthomonas campestris pv. campestris (strain B100): thrB (B0RSK6)
- Xylella fastidiosa (strain 9a5c): thrB (Q9PBC0)
- Xylella fastidiosa (strain M12): thrB (B0U3B8)
- Xylella fastidiosa (strain M23): thrB (B2I5Y6)
- Xylella fastidiosa (strain Temecula1 / ATCC 700964): thrB (Q87C24)
- Yersinia enterocolitica serotype O:8 / biotype 1B (strain NCTC 13174 / 8081): thrB (A1JJC7)
- Yersinia pestis: thrB (Q8ZIN5)
- Yersinia pestis (strain Pestoides F): thrB (A4TQG9)
- Yersinia pestis bv. Antiqua (strain Angola): thrB (A9R025)
- Yersinia pestis bv. Antiqua (strain Antiqua): thrB (Q1C0K9)
- Yersinia pestis bv. Antiqua (strain Nepal516): thrB (Q1CMW6)
- Yersinia pseudotuberculosis serotype I (strain IP32953): thrB (Q66ET8)
- Yersinia pseudotuberculosis serotype IB (strain PB1/+): thrB (B2K3L2)
- Yersinia pseudotuberculosis serotype O:1b (strain IP 31758): thrB (A7FMF2)
- Yersinia pseudotuberculosis serotype O:3 (strain YPIII): thrB (B1JL13)
- Zymomonas mobilis subsp. mobilis (strain ATCC 31821 / ZM4 / CP4): thrB (O69015)
